An enzyme

Reaction:
  3'-phosphoadenylyl sulfate + 5beta-scymnol = adenosine 3',5'-bisphosphate + 5beta-scymnol sulfate

Reactions in KEGG:
  3'-Phosphoadenylyl sulfate + Scymnol <=> Adenosine 3',5'-bisphosphate + 5beta-Scymnol sulfate (R07798)

Substrates:
  3'-phosphoadenylyl sulfate; 5beta-scymnol

Products:
  adenosine 3',5'-bisphosphate; 5beta-scymnol sulfate

This enzyme is scymnol sulfotransferase.
EC 2.8.2.32
Class: Transferases > Transferring sulfur-containing groups > Sulfotransferases
Systematic name: 3'-phosphoadenylyl sulfate:5beta-scymnol sulfonotransferase
Also called: 3'-phosphoadenylyl sulfate:5beta-scymnol sulfotransferase

Comment:
  The enzyme from the shark Heterodontus portusjacksoni is able to sulfate the C27 bile salts 5beta-scymnol (the natural bile salt) and 5alpha-cyprinol (the carp bile salt). Enzyme activity is activated by Mg2+ but inhibited by the product 5beta-scymnol sulfate.

History:
  EC 2.8.2.32 created 2005

References:
  Macrides TA et al. Enzymic sulfation of bile salts. Partial purification and characterization of an enzyme from the liver of the shark Heterodontus portusjacksoni that catalyses the sulfation of the shark bile steroid 5 beta-scymnol. Comp Biochem Physiol Biochem Mol Biol 107:461-9 (1994) PMID:7749614
  Pettigrew NE et al. Investigation of 5beta-scymnol sulfotransferase from the kidney and testes of Heterodontus portusjacksoni. Comp Biochem Physiol 121:243-249 (1998)
  Pettigrew NE et al. 5beta-Scymnol sulfotransferase isolated from the tissues of an Australian shark species. Comp Biochem Physiol 121:299-307 (1998)
  Pettigrew NE et al. 5beta-scymnol sulfotransferase isolated from the liver of two Australian ray species. Comp Biochem Physiol 121:341-348 (1998)
